MNXR112630: anhydrochlortetracycline,NADPH:oxygen oxidoreductase (6-hydroxylating)

Reaction: 5a,11a-Dehydrochlortetracycline (MNXM10344) + NADP(+) (MNXM5) + H2O (WATER) = Anhydrochlortetracycline (MNXM10714) + H(+) (MNXM1) + O2 (MNXM735438) + NADPH (MNXM738702)
Mass and charge balanced.
Compounds:
- 5a,11a-Dehydrochlortetracycline (MNXM10344; chebi:81649), C22H21ClN2O8, charge 0, SMILES CN(C)[C@@H]1C(O)=C(C(N)=O)C(=O)[C@@]2(O)C(=O)C3=C(C[C@@H]12)[C@](C)(O)C1=C(Cl)C=CC(O)=C1C3=O
- NADP(+) (MNXM5; chebi:58349), C21H25N7O17P3, charge -3, SMILES NC(=O)C1=CC=C[N+]([C@@H]2O[C@H](COP(=O)([O-])OP(=O)([O-])OC[C@H]3O[C@@H](N4C=NC5=C4N=CN=C5N)[C@H](OP(=O)([O-])[O-])[C@@H]3O)[C@@H](O)[C@H]2O)=C1
- H2O (WATER; mnx:WATER), H2O, charge 0, SMILES [H]O[H]
- Anhydrochlortetracycline (MNXM10714; chebi:81648), C22H21ClN2O7, charge 0, SMILES CC1=C2C(Cl)=CC=C(O)C2=C(O)C2=C1C[C@H]1[C@H](N(C)C)C(O)=C(C(N)=O)C(=O)[C@@]1(O)C2=O
- H(+) (MNXM1; mnx:PROTON), H, charge 1, SMILES [H+]
- O2 (MNXM735438; chebi:15379), O2, charge 0, SMILES O=O
- NADPH (MNXM738702; chebi:57783), C21H26N7O17P3, charge -4, SMILES NC(=O)C1=CN([C@@H]2O[C@H](COP(=O)([O-])OP(=O)([O-])OC[C@H]3O[C@@H](N4C=NC5=C4N=CN=C5N)[C@H](OP(=O)([O-])[O-])[C@@H]3O)[C@@H](O)[C@H]2O)C=CC1
EC numbers: 1.14.13.38 (anhydrotetracycline 6-monooxygenase)

The same reaction in each source database:
- ModelSEED rxn16055 (anhydrochlortetracycline,NADPH:oxygen oxidoreductase (6-hydroxylating); R09193): NADPH + O2 + H+ + Anhydrochlortetracycline = H2O + NADP + 5a,11a-Dehydrochlortetracycline
